Possible Mus musculus genes, matched automatically to the figure's text: Mp, Dpa, pc, gs, Gs

Caption: Metabolomics pathway network map of significantly altered metabolites in prostate cancer compared to benign prostate and additionally high Gleason score compared to low Gleason score. Metabolites significantly increased in PC are marked on red, significantly decreased in PC are marked on blue. Metabolites significantly increased and decreased in Gleason score ≥ 7 compared to Gleason score = 6 are represented by red and blue arrows, respectively
Paper: Comprehensive metabolomics analysis of prostate cancer tissue in relation to tumor aggressiveness and TMPRSS2-ERG fusion status. Ilona Dudka, et al. BMC Cancer. 2020;20:437. PMC7236196, F4
Pathway figure: Metabolomics pathway network map of significantly altered metabolites in prostate cancer compared to benign prostate and additionally high Gleason score compared to low Gleason score
